PRDM10-DT (Homo sapiens): relations recorded in Comparative Toxicogenomics Database

PRDM10-DT is affected by benzo[a]pyrene [PMID 27901495]; methylisothiazolinone [PMID 31629900]; silicon dioxide [PMID 25895662]; valproic acid [PMID 29154799].